icariin
Type: chemical
Organism: Homo sapiens
Identifier: CHEBI:78420

Targets:
icariin (chemical) down-regulates PDE5A by chemical inhibition. Other